Cell Cycle Commitment and the Origins of Cell Cycle Variability
Cell Cycle Commitment and the Origins of Cell Cycle Variability. Robert F. Brooks. Front Cell Dev Biol. 2021;9:698066. PMC8343065, F1

The RB-E2F bistable switch, as outlined by . RB represents the pocket protein family consisting of RB itself, p130 and p107. E2F refers to all activator forms, namely E2F1, E2F2, and E2F3a complexed with a dimerization partner DP1 or DP2. This simplified view of the RB-E2F pathway continues to be useful and conceptually valid. However, see Box 1 for discussion of the distinctive roles of the different RB family members that underlie the pathway.

Text mining of the figure suggests these Homo sapiens genes: CDK6, CDK4, MYC, CDK2
